nucleoside and nucleotide degradation (archaea)

Source: MetaCyc pathway diagram

Processes:
1. ATP + cytidine => CMP + H+ + ADP
   catalysed by: UCK 1; Udk; cytidine kinase; UCK 2; YNR012W
2. CMP + phosphate => cytosine + α-D-ribose 1,5-bisphosphate
   catalysed by: DeoA
3. uridine + phosphate <=> uracil + α-D-ribose-1-phosphate
   catalysed by: Pdp; Udp (needs or is activated by K+) (inhibited by α-D-ribose-1-phosphate, phosphate, an acyclonucleoside analogue, uracil, a benzylacyclouridine, ATP); uridine phosphorylase; uridine phosphorylase 1; PpnP
4. phosphate + guanosine <=> α-D-ribose-1-phosphate + guanine
   catalysed by: DeoD; guanosine phosphorylase; guanosine phosphorylase (inhibited by p-chloromercuribenzoate); PpnP; PNP; XapA
5. α-D-ribose-1-phosphate + ADP => α-D-ribose 1,5-bisphosphate + AMP + H+
   catalysed by: α-D-ribose-1-phosphate 5-kinase (ADP)
6. phosphate + UMP => α-D-ribose 1,5-bisphosphate + uracil
   catalysed by: DeoA
7. AMP + phosphate => adenine + α-D-ribose 1,5-bisphosphate
   catalysed by: DeoA
8. α-D-ribose 1,5-bisphosphate => D-ribulose-1,5-bisphosphate
   catalysed by: ribulose 1,5-bisphosphate isomerase (needs or is activated by AMP)
9. H2O + D-ribulose-1,5-bisphosphate + CO2 => 2 H+ + 2 3-phospho-D-glycerate
   catalysed by: ribulose bisphosphate carboxylase/oxygenase (CbbS, CbbL) (needs or is activated by Mg2+); RbcL
10. adenine + α-D-ribose-1-phosphate <=> phosphate + adenosine
   catalysed by: DeoD; PpnP; Pnp

Identifier: PWY-5532
